Central metabolism and its branch pathways
Engineering genetic circuits for dynamic control of central metabolism. Yusong Zou, et al. Metab Eng. 2025 Sep;91(NA). PMC13256107, F1

Schematic representation of central metabolism and its branch pathways. G6P, glucose-6-phosphate; PEP, phosphoenolpyruvate. This figure provides an overview of the glycolytic and tricarboxylic acid (TCA) cycles, along with key branch pathways relevant to trehalose and 4-hydroxycoumarin (4HC) biosynthesis. It highlights the positions of intermediates such as glucose, glucose-6-phosphate (G6P), phosphoenolpyruvate (PEP), and pyruvate, illustrating how carbon flux is distributed through various biosynthetic and energy-generating routes. UDP-sugar and shikimate pathways are outlined to contextualize the carbon entry points for trehalose and 4HC production, respectively. The diagram serves to emphasize the importance of controlling carbon distribution at central metabolic nodes to optimize the biosynthesis of target compounds through engineered regulation strategies
